Regulon: phoR regulon
Organism: Corynebacterium glutamicum ATCC 13032
Source: Abasy Atlas
Regulator gene: cg2888

Activated targets (18):
- phoS (cg2887), two component sensor kinase: strong evidence
- phoR (cg2888), two component response regulator: strong evidence
- cg1572, glycerophosphoryl diester phosphodiesterase: strong evidence
- cg3393: strong evidence
- cg1570, sn-glycerol-3-phosphate-binding protein: strong evidence
- cg0545, inorganic phosphate transporter: strong evidence
- cg1571, ABC-type sugar transport systems, ATPase component: strong evidence
- cg2868, extracellular nuclease: strong evidence
- cg1568, sn-glycerol-3-phosphate transport system permease: strong evidence
- pstB (cg2843), phosphate transporter ATP-binding protein: strong evidence
- cg1569, sn-glycerol-3-phosphate transport system permease: strong evidence
- cg2845, ABC-type phosphate transport system, permease component: strong evidence
- porB (cg1109), anion-specific porin precursor: strong evidence
- cg0397, 5'-nucleotidase: strong evidence
- cg2846, ABC-type phosphate transport system, component: strong evidence
- cg0544, hypothetical protein: weak evidence
- cg2844, ABC-type phosphate transport system, permease component: strong evidence
- cg0085, ATPase related to phosphate starvation-inducible protein: strong evidence
